The Lipopeptaibol (Lipopeptaibol) Family (TC 1.D.28)

Transporter Classification Database family. Class 1: Channels/Pores; subclass 1.D: Non-Ribosomally Synthesized Channels.

Lipopeptaibols are members of a family of naturally occurring, short peptides with antimicrobial activity, characterized by a lipophilic acyl chain at the N-terminus, a high content of turn/helix inducing alpha-aminoisobutyric acid and a 1,2-amino alcohol at the C-terminus. Using solution methods, the prototypical lipopeptaibol trichogin GA IV and a large series of appropriately designed analogues have been synthesized, which allowed: (i) determination of the minimal lipid chain and peptide main-chain lengths for the onset of membrane activity (Peggion et al., 2003). Physico-chemical techniques were used, to assess the trichogin preferred conformation under a variety of conditions and estimate its mechanism of interaction with the phospholipid membranes.

De Zotti et al. (2009) have evaluated the antibacterial and hemolytic activities of the amphiphilic helical, membrane-active, lipopeptaibol trichogin GA IV and its [Leu(11)-OMe] analogue. They were compared to those of the partially helical or non-helical 8-meric or 4-meric, C-terminal short sequences, respectively. The study was conducted in part with several methicillin-resistant Staphylococcus aureus strains. The resistance to proteolysis of these peptides was also evaluated (De Zotti et al., 2009).

The lipopeptaibol trichogin GA IV is a natural, non-ribosomally synthesized, antimicrobial peptide resistant to the action of hydrolytic enzymes which contains the non-coded residue α-aminoisobutyric acid (Aib), which is known to be responsible for the adoption of particularly stable helical structures in other short peptides. To investigate the role of Aib residues on the 3D-structure and bioactivity of trichogin GA IV, De Zotti et al. (2012) synthesized and fully characterized four analogs where one or two Aib residues are replaced by L-Leucine. Conformational studies (including an X-ray diffraction analysis) and biological assays performed on these analogs showed that the Aib to L-Leucine replacements did not affect the resistance to proteolysis, but modulated the bioactivity of trichogin GA IV in a 3D-structure related manner. The transmembrane peptide channel form is stabilized by cholesterol (Syryamina et al. 2012).

Trichogin GA IV (TCG) was incorporated in the lipid bilayer moiety of a mercury-supported tethered bilayer lipid membrane (tBLM) at a non-physiological transmembrane potential of about -240mV, negative on the trans side of the bilayer (Becucci et al., 2012). Once incorporated in the tBLM, TCG was stable over the range of physiological transmembrane potentials and permeabilized the membrane at transmembrane potentials negative of -80÷-90mV. The chronocoulometric behavior was consistent with the kinetics of nucleation and growth of bundles of TCG building blocks with ion-channel properties. The TCG building blocks also permeabilize the lipid bilayer at more negative transmembrane potentials, and could be regarded as dimers of aligned TCG helical monomers. The cyclic voltammograms of tBLMs incorporating TCG point to voltage-gated behavior of the TCG channel, similar to that exhibited by the peptaibol alamethicin (Becucci et al., 2012). Dzuba & Raap (2013) used spin-echo EPR to study the pore-formation on lipopeptaibol in model and bacterial membranes.

The generalized reaction catalyzed by lipopeptaibols such as trichogin GA IV is:

ions (in) ⇌ ions (out)